# hsa-miR-548aj-3p

Organism: Homo sapiens
Source: miRTarBase
Content: experimentally tested microRNA to target interactions; genes are those of the organism named

Weak evidence from HITS-CLIP, PMID 19536157 (12):
TMLHE, CKS2, CCBE1, WTIP, PPIP5K2, G2E3, LAMTOR1, ZNF749, PKIA, DGKE, SNX12, ZNF460

Weak evidence from HITS-CLIP, PMID 21572407 (1):
MRPS10

Weak evidence from HITS-CLIP, PMID 23313552 (21):
- ITPRIPL2 (ITPRIP like 2)
- SOAT1 (sterol O-acyltransferase 1)
- RSRC1 (arginine and serine rich coiled-coil 1)
- RPL10A (ribosomal protein L10a)
- DGS2 (DiGeorge syndrome/velocardiofacial syndrome complex 2)
- ZNF574 (zinc finger protein 574)
- XRN2 (5'-3' exoribonuclease 2)
- KCNJ15 (potassium inwardly rectifying channel subfamily J member 15)
- MRO (maestro)
- ELAPOR1 (endosome-lysosome associated apoptosis and autophagy regulator 1)
- HYCC2 (hyccin PI4KA lipid kinase complex subunit 2)
- MAP3K1 (mitogen-activated protein kinase kinase kinase 1)
- NHLRC2 (NHL repeat containing 2)
- SEMA4D (semaphorin 4D)
- TOR1AIP2 (torsin 1A interacting protein 2)
- ZFHX3 (zinc finger homeobox 3)
- TRIM45 (tripartite motif containing 45)
- HHIP (hedgehog interacting protein)
- TJP1 (tight junction protein 1)
- SCIMP (SLP adaptor and CSK interacting membrane protein)
- LONRF3 (LON peptidase N-terminal domain and ring finger 3)

Weak evidence from HITS-CLIP, PMID 23824327 (80):
- VCAM1 (vascular cell adhesion molecule 1)
- EMP2 (epithelial membrane protein 2)
- IFT56 (intraflagellar transport 56)
- MEF2C (myocyte enhancer factor 2C)
- PNRC1 (proline rich nuclear receptor coactivator 1)
- ZIC2 (Zic family zinc finger 2)
- CDKL2 (cyclin dependent kinase like 2)
- CDC14B (cell division cycle 14B)
- ZYG11B (zyg-11 family member B, cell cycle regulator)
- GMPR (guanosine monophosphate reductase)
- ARLN (allregulin)
- TCF24 (transcription factor 24)
- PDCD4 (programmed cell death 4)
- ZNF608 (zinc finger protein 608)
- ZNF566 (zinc finger protein 566)
- SIX4 (SIX homeobox 4)
- ZBTB10 (zinc finger and BTB domain containing 10)
- HINT1 (histidine triad nucleotide binding protein 1)
- ZNF581 (zinc finger protein 581)
- ZNF583 (zinc finger protein 583)
- RESF1 (retroelement silencing factor 1)
- ADAM17 (ADAM metallopeptidase domain 17)
- KCNK10 (potassium two pore domain channel subfamily K member 10)
- UFM1 (ubiquitin fold modifier 1)
- FUNDC2 (FUN14 domain containing 2)
- AMPD3 (adenosine monophosphate deaminase 3)
- OXSR1 (oxidative stress responsive kinase 1)
- CTDSPL2 (CTD small phosphatase like 2)
- PSPC1 (paraspeckle component 1)
- LIMD1 (LIM domain containing 1)
- CCDC158 (coiled-coil domain containing 158)
- FAXC (failed axon connections homolog, metaxin like GST domain containing)
- TRMT9B (tRNA methyltransferase 9B (putative))
- ANAPC16 (anaphase promoting complex subunit 16)
- SPATS2L (spermatogenesis associated serine rich 2 like)
- UNC93A (unc-93 homolog A)
- PGM2 (phosphoglucomutase 2)
- LNPK (lunapark, ER junction formation factor)
- ZNF280B (zinc finger protein 280B)
- SERBP1 (SERPINE1 mRNA binding protein 1)
- CXCR5 (C-X-C motif chemokine receptor 5)
- XKR6 (XK related 6)
- SLCO3A1 (solute carrier organic anion transporter family member 3A1)
- SLC25A11 (solute carrier family 25 member 11)
- GGCX (gamma-glutamyl carboxylase)
- CD300LD-AS1 (CD300LD antisense RNA 1)
- NUDT21 (nudix hydrolase 21)
- PLXNA4 (plexin A4)
- NHSL1 (NHS like 1)
- ESR1 (estrogen receptor 1)
- PKN2 (protein kinase N2)
- FDX1 (ferredoxin 1)
- ASAP2 (ArfGAP with SH3 domain, ankyrin repeat and PH domain 2)
- RNF2 (ring finger protein 2)
- ETV3 (ETS variant transcription factor 3)
- GRIK4 (glutamate ionotropic receptor kainate type subunit 4)
- GIN1 (gypsy retrotransposon integrase 1)
- CLNK (cytokine dependent hematopoietic cell linker)
- PPP2R5E (protein phosphatase 2 regulatory subunit B'epsilon)
- SUB1 (SUB1 regulator of transcription)
- GBP6 (guanylate binding protein family member 6)
- IGF2BP1 (insulin like growth factor 2 mRNA binding protein 1)
- CTNNA3 (catenin alpha 3)
- INTU (inturned planar cell polarity protein)
- KDM5A (lysine demethylase 5A)
- ENAH (ENAH actin regulator)
- BTBD3 (BTB domain containing 3)
- SYT2 (synaptotagmin 2)
- ATF6B (activating transcription factor 6 beta)
- LMBR1 (limb development membrane protein 1)
- VDR (vitamin D receptor)
- NUDCD3 (NudC domain containing 3)
- ZNF99 (zinc finger protein 99)
- PDGFRA (platelet derived growth factor receptor alpha)
- STX4 (syntaxin 4)
- CCDC117 (coiled-coil domain containing 117)
- CD59 (CD59 molecule (CD59 blood group))
- ASH1L (ASH1 like histone lysine methyltransferase)
- MICA (MHC class I polypeptide-related sequence A)
- CLN8 (CLN8 transmembrane ER and ERGIC protein)

Weak evidence from HITS-CLIP, PMID 24906430 (2):
- ATP9A (ATPase phospholipid transporting 9A)
- ZRANB1 (zinc finger RANBP2-type containing 1)

Weak evidence from HITS-CLIP, PMID 27418678 (6):
- MAPKAPK5 (MAPK activated protein kinase 5)
- KLHDC10 (kelch domain containing 10)
- IGSF9 (immunoglobulin superfamily member 9)
- KIF1B (kinesin family member 1B)
- GNPTAB (N-acetylglucosamine-1-phosphate transferase subunits alpha and beta)
- ZNF607 (zinc finger protein 607)

Weak evidence from PAR-CLIP, HITS-CLIP, PMID 21572407 (1):
SPRY1

Weak evidence from PAR-CLIP, PMID 20371350 (21):
TMEM64, ARID1A, MTMR3, NRBF2, MPZL1, MKNK2, TENT4A, SKI, DEPDC1B, DDX21, ATF7IP, KHSRP, HOXA9, RPS16, GSKIP, PHF19, TGFBR3, OTUD4, GRB2, EIF2S2, PSAT1

Weak evidence from PAR-CLIP, PMID 21572407 (32):
TSPAN3, DYNC1LI2, ZNF829, TVP23C, TM7SF3, RECK, FHIP2A, GPC4, SLC25A43, GTF2B, SNCB, ARF1, CNIH1, SLC35D1, ARK2N, DAZAP1, PDZD8, ALG1, YY2, RGPD4, MTF2, ZSCAN12, SYNCRIP, VEZF1, MOB1B,
RAB5IF, MFAP3, LLGL2, SPC25, CBFB, SPPL3, HNRNPU

Weak evidence from PAR-CLIP, PMID 22012620 (20):
FBLN2, SEMA4F, CABLES1, TRUB1, ZNF81, TBC1D22B, SAR1B, FANCC, MGARP, ERI1, ELK3, TRIM72, COL4A3, TMEM18, RASGEF1A, MKRN3, HAS3, PTBP3, ZNF100, ICOSLG

Weak evidence from PAR-CLIP, PMID 22100165 (39):
GPC5, GSR, COA8, RCC2, HSBP1, LMAN1, CRNKL1, ILDR1, FOXN2, FRMD5, ZNF207, ADAMTS5, PGK1, P2RY10, ACSL3, CHMP1B, TNFSF15, PTPRG, RABIF, ZC3HAV1L, DNAAF3, IMP3, CCDC9B, GJD3, TEX55,
SNAI2, GABRB3, TMCC3, ST6GAL2, CD1D, TNFAIP3, MTPAP, HAUS6, HSPA14, DENND4C, EXD2, EXOC2, PALM2AKAP2, ABHD2

Weak evidence from PAR-CLIP, PMID 22291592 (1):
ZNF652

Weak evidence from PAR-CLIP, PMID 23446348 (17):
AMER1, BCAT1, EIF1AX, FBXL13, HES7, HMGN2, ID4, MRGBP, MYBPC1, MYO6, NHLRC3, PSMA2, PURA, RARB, SSU72, YES1, ZNF620

Weak evidence from PAR-CLIP, PMID 23592263 (21):
ABCE1 BMAL1 CDKN1B FEM1C GRK2 HSPA5 IER2 IGF2BP3 KANSL1 M6PR NEK7 POGK RHOB SKIL SLC71A2 SOX4 SUZ12 TM9SF3 TSC22D2 UGCG WEE1

Weak evidence from PAR-CLIP, PMID 24398324 (3):
- HSPA1B (heat shock protein family A (Hsp70) member 1B)
- KRAS (KRas proto-oncogene, GTPase)
- CELSR3 (cadherin EGF LAG seven-pass G-type receptor 3)

Weak evidence from PAR-CLIP, PMID 26701625 (4):
PHF12, SLC16A1, GATM, HMGB1

Weak evidence from PAR-CLIP, PMID 27292025 (12):
PTPRB PHAF1 HCFC1 TRIM35 PF4 SUGT1 CAMLG PHB2 CAPZA1 CNNM3 RIMS4 IL6R
